Organism: Mus musculus
Source: MouseCyc (gene list; steps from MetaCyc)

Steps:
1. Cu2+ [in] + ATP [in] + H2O [in] => Cu2+ [out] + ADP [in] + phosphate [in] + H+ [in] (EC 3.6.3.4)

Genes (2): Atp7b, Atp7a

This is the pathway copper transport II

Identifier: PWY-6137
Synonyms: copper transport in roots
Pathway class: Transport
Evidence in the reference record: experimental
References: PMID 18701674

Summary (from the reference record of this pathway):
Copper is an important element that particpates in a number of enzymatic reactions; in photorespiration, elctron transport, in ethylene signalling and many other metabolic processes that have copper containing enzymes catalyzing various reactions [PMID 18701674]. A number P-Type ATPases have been characterized in plant species that regulate Cu2+. The Cu2+ homeostasis has been studied in different organs of Arabidopsis thaliana, and the Cu2+ regulation in shoots is shown in PWY-6135. In the above copper transport II, the Cu2+ accumulation, tolerance and avoidance of toxicity that occurs in roots of Arabidopsis thaliana is known to be distinct from PWY-6135.

Attempts to breed Cu2+ tolerant varietes has been taken up and the genetic mechanism underlying Cu2+ regulation understood so that it can be transferred to commericially important plants, in addition to being used in land reclaimation projects of areas that have become contaminated due to high concentrations of heavy metals [PMID 18701674].
